4-hydroxynorephedrine (cpd34825) in ModelSEED biochemistry

formula C9H14NO2, charge 1, mass 168.215; SMILES CC([NH3+])[C@H](O)c1ccc(O)cc1; InChIKey JAYBQRKXEFDRER-HSOSERFQSA-O

Synonyms: metaraminol; p-hydroxynorephedrine

MetaCyc CPD-20955

Formed in:
- O2 + 2 L-Ascorbate + 4-hydroxyamphetamine => H2O + 2 H+ + 2 Ascorbate radical + 4-hydroxynorephedrine (rxn60480)
Consumed in:
- H2O + 4-hydroxynorephedrine => O2 + L-Ascorbate + H+ + 4-hydroxyamphetamine (rxn44131)